Regulon: HypR regulon
Species: Roseovarius nubinhibens ISM
Database: RegPrecise 3
Biological process: Proline and 4-hydrohyproline utilization
Effector: 4-hydroxyproline
Regulator family: GntR/Others
Regulator locus tag: ISM_10296
Regulog: HypR - Rhodobacterales
Regulator type: Transcription factor
Regulation mode: activator (repressor)
Size: 4 genes in 1 operons
Method: comparative genomics reconstruction; positions are relative to the first gene's start codon

Regulated operons:
- COG4664-COG3090-COG4663-hypR. Site: TTGTGTCGACTCAA at -91 (score 3.2). Genes: COG4664 (ISM_10311): TRAP-type C4-dicarboxylate transport system, periplasmic component; COG3090 (ISM_10306): TRAP-type C4-dicarboxylate transport system, small permease component; COG4663 (ISM_10301): TRAP-type C4-dicarboxylate transport system, large permease component; hypR (ISM_10296): Predicted regulator for proline and hydrohyproline utilization, GntR family.
